Trientine
Homo sapiens, Comparative Toxicogenomics Database, MeSH D014266

Trientine results in decreased expression of protein:
- AGER, BACE1 (PMID 23541064)
- BCL2, SOD1 (PMID 11369509)
- CXCL8 (PMID 12432545)

Trientine results in increased expression of protein:
- BCL2 (PMID 14513838)
- SLC31A1 (PMID 22914438)

Trientine results in increased activity of protein:
- CASP3 (PMID 11369509)
- CASP9 (PMID 14513838)

Trientine results in decreased expression of protein modified form:
- APP (PMID 23541064)

Trientine results in increased metabolism of protein:
- APP (PMID 10940226)

Trientine results in decreased expression of mRNA:
- CXCL8 (PMID 12432545)

Trientine results in increased expression of mRNA:
- SLC31A1 (PMID 22914438)

Trientine results in decreased activity of protein:
- SOD1 (PMID 11369509)

Trientine results in increased phosphorylation of protein:
- TP53 (PMID 11369509)

Interactions in context:
- Tetradecanoylphorbol Acetate inhibits the reaction [Trientine inhibits the reaction [S100B protein results in increased expression of AGER protein]] (PMID 23541064)
- Trientine inhibits the reaction [S100B protein results in increased expression of AGER protein] (PMID 23541064)
- Trientine inhibits the reaction [[[[APP protein modified form binds to Copper] which co-treated with Ascorbic Acid] results in increased oxidation of phosphatidylcholine hydroperoxide] which results in increased chemical synthesis of 4-hydroxy-2-nonenal] (PMID 17964426)
- Trientine inhibits the reaction [[[[APP protein modified form binds to Copper] which co-treated with Ascorbic Acid] results in increased oxidation of Phosphatidylcholines] which results in increased chemical synthesis of phosphatidylcholine hydroperoxide] (PMID 17964426)
- Trientine inhibits the reaction [APP protein results in increased activity of CASP3 protein] (PMID 12963085)
- Tetradecanoylphorbol Acetate inhibits the reaction [Trientine inhibits the reaction [S100B protein results in increased expression of BACE1 protein]] (PMID 23541064)
- Trientine inhibits the reaction [S100B protein results in increased expression of BACE1 protein] (PMID 23541064)
- Copper Sulfate inhibits the reaction [Trientine results in increased expression of BCL2 protein] (PMID 14513838)
- Paraquat promotes the reaction [Trientine results in increased activity of CASP3 protein] (PMID 11369509)
- Trientine inhibits the reaction [Copper results in increased expression of CXCL8 mRNA] (PMID 12432545)
- Trientine inhibits the reaction [Copper results in increased expression of CXCL8 protein] (PMID 12432545)
- [Trientine results in decreased activity of Copper] which results in decreased expression of CXCL8 (PMID 12432545)
- Trientine inhibits the reaction [Dimethyldithiocarbamate results in increased expression of HMOX1 protein] (PMID 25714994)
- Trientine inhibits the reaction [Ziram results in increased expression of HMOX1 protein] (PMID 25714994)
- Trientine inhibits the reaction [[Copper co-treated with Ascorbic Acid] results in increased oxidation of and affects the folding of INS protein] (PMID 23403016)
- Trientine promotes the reaction [SLC31A1 protein results in increased uptake of Platinum] (PMID 22491798)
- [Trientine results in increased expression of SLC31A1 mRNA] which results in decreased susceptibility to Oxaliplatin (PMID 22914438)
- [Trientine results in increased expression of SLC31A1 mRNA] which results in increased susceptibility to Carboplatin (PMID 22914438)
- [Trientine results in increased expression of SLC31A1 mRNA] which results in increased susceptibility to Cisplatin (PMID 22914438)
- Copper Sulfate inhibits the reaction [Trientine results in decreased activity of SOD1 protein] (PMID 14513838)
- [Trientine results in decreased abundance of Copper] which results in decreased activity of SOD1 protein (PMID 21140194)
- Trientine results in increased expression of and results in increased activity of SOD2 protein (PMID 14513838)
- Paraquat promotes the reaction [Trientine results in increased phosphorylation of TP53 protein] (PMID 11369509)
- Trientine results in increased expression of and results in increased activity of TP53 protein (PMID 14513838)
- Trientine inhibits the reaction [Dimethyldithiocarbamate results in decreased activity of and results in decreased ubiquitination of UBA1 protein] (PMID 25714994)
- Trientine inhibits the reaction [Ziram results in decreased activity of and results in decreased ubiquitination of UBA1 protein] (PMID 25714994)

Effects on cell and tissue processes:
- Trientine inhibits the reaction [Dimethyldithiocarbamate results in increased copper ion import across plasma membrane], in HEK293 Cells (PMID 25714994)
- Trientine inhibits the reaction [Dimethyldithiocarbamate results in increased protein oxidation], in HEK293 Cells (PMID 25714994)
- Trientine inhibits the reaction [Ziram results in increased protein oxidation], in HEK293 Cells (PMID 25714994)
